Pathway: Glycolipid metabolism
Organism: Cavia porcellus (Guinea pig)

Class: Glycolipid metabolism

Member: Pancreatic lipase-related protein 2, gene PNLIPRP2, UniProt P81139, EC 3.1.1.26, 3.1.1.3
  a triacylglycerol + H2O => a diacylglycerol + a fatty acid + H(+) [RHEA:12044] PMID:8490016, PMID:8939760
  a 1,2-diacyl-3-O-(beta-D-galactosyl)-sn-glycerol + 2 H2O => 3-beta-D-galactosyl-sn-glycerol + 2 a fatty acid + 2 H(+) [RHEA:13189] PMID:20083229, PMID:8939760
  1,2,3-tri-(9Z-octadecenoyl)-glycerol + H2O => di-(9Z)-octadecenoylglycerol + (9Z)-octadecenoate + H(+) [RHEA:38575]
  di-(9Z)-octadecenoylglycerol + H2O => (9Z-octadecenoyl)-glycerol + (9Z)-octadecenoate + H(+) [RHEA:47868]
  (9Z-octadecenoyl)-glycerol + H2O => glycerol + (9Z)-octadecenoate + H(+) [RHEA:39955]
  1-(9Z-octadecenoyl)-glycerol + H2O => glycerol + (9Z)-octadecenoate + H(+) [RHEA:38487]
  1,2,3-tripropanoylglycerol + H2O => dipropanoylglycerol + propanoate + H(+) [RHEA:48024]
  1,2,3-tributanoylglycerol + H2O => dibutanoylglycerol + butanoate + H(+) [RHEA:40475] PMID:8939760
  1,2,3-trioctanoylglycerol + H2O => dioctanoylglycerol + octanoate + H(+) [RHEA:47864]
  1,2-didecanoylglycerol + H2O => decanoylglycerol + decanoate + H(+) [RHEA:48596]
  long chain 1,2-diacyl-3-O-beta-D-galactosyl-sn-glycerol + H2O => long chain acyl-3-O-beta-D-galactosyl-sn-glycerol + a fatty acid + H(+) [RHEA:48700] PMID:20083229, PMID:8939760
  1,2-dioctanoyl-3-O-beta-D-galactosyl-sn-glycerol + H2O => octanoyl-3-(beta-D-galactosyl)-sn-glycerol + octanoate + H(+) [RHEA:48696] PMID:20083229
  1,2-didodecanoyl-3-beta-D-galactosyl-sn-glycerol + H2O => dodecanoyl-3-beta-D-galactosyl-sn-glycerol + dodecanoate + H(+) [RHEA:48540]
  1-beta-D-galactosyl-2,3-didodecanoyl-sn-glycerol + H2O => 1-beta-D-galactosyl-dodecanoyl-sn-glycerol + dodecanoate + H(+) [RHEA:48536]
  a 1,2-diacyl-3-O-[alpha-D-galactosyl-(1->6)-beta-D-galactosyl]-sn-glycerol + H2O => acyl-3-O-[alpha-D-galactosyl-(1->6)-beta-D-galactosyl]-sn-glycerol + a fatty acid + H(+) [RHEA:48372]
  long chain 1,2-diacyl-3-O-[alpha-D-galactosyl-(1->6)-beta-D-galactosyl]-sn-glycerol + H2O => long chain acyl-3-O-[alpha-D-galactosyl-(1->6)-beta-D-galactosyl]-sn-glycerol + a fatty acid + H(+) [RHEA:48708] PMID:20083229
  1,2-dioctanoyl-3-O-[alpha-D-galactosyl-(1->6)-beta-D-galactosyl]-sn-glycerol + H2O => octanoyl-3-O-[alpha-D-galactosyl-(1->6)-beta-D-galactosyl]-sn-glycerol + octanoate + H(+) [RHEA:48692] PMID:20083229
  1,2-didodecanoyl-3-O-[alpha-D-galactosyl-(1->6)-beta-D-galactosyl]-sn-glycerol + H2O => dodecanoyl-3-O-[alpha-D-galactosyl-(1->6)-beta-D-galactosyl]-sn-glycerol + dodecanoate + H(+) [RHEA:48516] PMID:17401110
  a 1,2-diacyl-sn-glycero-3-phosphocholine + H2O => a monoacyl-sn-glycero-3-phosphocholine + a fatty acid + H(+) [RHEA:44664] PMID:8939760
  Regulation: CLPS stimulates triacylglycerol lipase activity. Not inhibited by bile salts.
  Location: Secreted. Zymogen granule membrane; Peripheral membrane protein. Cell projection, neuron projection
  Function: Lipase that primarily hydrolyzes triglycerides and galactosylglycerides (PubMed:17401110, PubMed:20083229, PubMed:8490016, PubMed:8939760). In neonates, may play a major role in pancreatic digestion of dietary fats such as milk fat globules enriched in long-chain triglycerides (By similarity). Hydrolyzes short-, medium- and long-chain fatty acyls in triglycerides without apparent positional specificity (PubMed:8490016, PubMed:8939760). Can completely deacylate triacylglycerols (By similarity). When the liver matures and bile salt synthesis increases, likely functions mainly as a galactolipase and monoacylglycerol lipase. Hydrolyzes monogalactosyldiglycerols (MGDG) and digalactosyldiacylglycerols (DGDG) present in a plant-based diet, releasing long-chain polyunsaturated fatty acids (PubMed:20083229, PubMed:8939760). Hydrolyzes medium- and long-chain fatty acyls in galactolipids. May act together with LIPF to hydrolyze partially digested triglycerides (By similarity). Hydrolyzes long-chain monoglycerides with high efficiency. In cytotoxic T cells, contributes to perforin-dependent cell lysis, but is unlikely to mediate direct cytotoxicity (By similarity). Also has low phospholipase activity (By similarity). In neurons, required for the localization of the phospholipid 1-oleoyl-2-palmitoyl-PC (OPPC) to neurite tips through acyl chain remodeling of membrane phospholipids (By similarity). The resulting OPPC-rich lipid membrane domain recruits the t-SNARE protein STX4 by selectively interacting with the STX4 transmembrane domain and this promotes surface expression of the dopamine transporter SLC6A3/DAT at neurite tips by facilitating fusion of SLC6A3-containing transport vesicles with the plasma membrane (By similarity).
  Evidence for the pathway: by similarity
